lipoate biosynthesis and incorporation V (mammals) (MetaCyc pathway; reactions matched in BKMS-react)

- lipoyl amidotransferase (EC 2.3.1.200) [Homo sapiens LIPT1; Mus musculus Lipt1]: [glycine-cleavage complex H protein] N6-[(R)-lipoyl]-L-lysine + [lipoyl-carrier protein]-L-lysine = [lipoyl-carrier protein]-N6-[(R)-lipoyl]-L-lysine + [glycine cleavage system lipoyl-carrier protein]-L-lysine
   note: natural substrates, protein
   ids: MetaCyc RXN-13032
- lipoyl(octanoyl) transferase (EC 2.3.1.181) [Homo sapiens LIPT2; Mus musculus Lipt2; Saccharomyces cerevisiae S288C LIP2; Escherichia coli K-12 lipB; Arabidopsis thaliana LIP2P2, LIP2, LIP2P; Bacillus subtilis subsp. subtilis str. 168 lipM]: octanoyl-[acp] + [glycine cleavage system lipoyl-carrier protein]-L-lysine = [glycine-cleavage complex H protein] N6-octanoyl-L-lysine + soluble [acyl-carrier protein] + H+
   note: natural substrates, generic, protein
   ids: MetaCyc RXN-13037
- lipoyl synthase (EC 2.8.1.8) [Homo sapiens LIAS; Mus musculus Lias; Saccharomyces cerevisiae S288C LIP5; Escherichia coli K-12 lipA; Arabidopsis thaliana LIP1, LIP1P; Bacillus subtilis subsp. subtilis str. 168 lipA]: S-adenosyl-L-methionine + [glycine-cleavage complex H protein] N6-octanoyl-L-lysine + sulfurated [sulfur carrier] + reduced [2Fe-2S] ferredoxin = [glycine-cleavage complex H protein] N6-[(R)-lipoyl]-L-lysine + L-methionine + 5'-deoxyadenosine + unsulfurated [sulfur carrier] + oxidized [2Fe-2S] ferredoxin
   note: natural substrates, generic, protein
   ids: MetaCyc RXN-14950
Gene names in square brackets are Swiss-Prot proteins with that EC number.